SynGO synapse annotation of Elmo1
GO-CAM causal activity model. Organism: Rattus norvegicus.
Rationale: Figure 2a, 3e: immunofluorescence imaging of hippocampal neurons stained for endogenous ELMO1 and PSD95 (DLG4) showed partial co-localization. Overexpressed GFP-ELMO1 localized to dendrites and spines apposed to presynaptic terminals labeled by anti-SV2. Figure 2c-d, 3: confocal imaging showed that ELMO1 shRNA knockdown reduced dendritic spine density in hippocampal neurons and overexpression of the ELMO1 C-terminus promoted spine morphogenesis. Figure 4: ELMO and Dock180 (DOCK1) form a complex in hippocampal neurons and function through activating Rac1. Figure 5-7: RhoG is required for spine formation, its activation leads to increased spine head size and functions through the ELMO1/Dock180/Rac pathway.. Experimental description: M&M: "Neuronal Culture and Transfection - Hippocampal neuron cultures were prepared from embryonic day 19 rat embryos as described previously" antibody: rabbit polyclonal anti-Dock180 (1:1000, provided by Dr. Matsuda) goat polyclonal anti-Dock180 antibodies (1:100, N19 and C19, Santa Cruz Biotechnology) rabbit polyclonal anti-ELMO1 (1:1000, provided by Dr. Ravichandran) goat polyclonal anti-ELMO1 (1:2000, Abcam)

Annotated activities:
1. activity of Elmo1 [cell-based assay, confocal microscopy, immunodetection assay, over expression analysis: PMID 21900250]
   occurs in: postsynapse (part of glutamatergic synapse (part of hippocampal formation)) [PMID 21900250]

Gene products: Elmo1